Pathway figure: Iron uptake and mobilization pathways in little millet
Paper: Little millet genome reveals evolutionary insights into tetraploid structure and genetic basis of micronutrient density. Krishna Kishore Gali, et al. Nat Commun. 2026;17(NA). PMC12769566, F7
Text mining of the figure suggests these Homo sapiens genes: TOM1

Caption: The diagram showcases key genes from the JK-8 genome potentially involved in Fe reduction and Fe chelation pathways. Genes identified through LSV-viz analysis are highlighted in green
